LtbR regulon
Corynebacterium jeikeium K411, RegPrecise 3

Biological process: Tryptophan biosynthesis; Leucine biosynthesis
Regulator family: IclR
Regulator locus tag: jk1222
Regulog: LtbR - Corynebacteriaceae
Regulator type: Transcription factor
Regulation mode: repressor
Size: 5 genes in 4 operons
Method: comparative genomics reconstruction; positions are relative to the first gene's start codon

Regulated operons:
Operon leuC-leuD
  Sites: TGTCCCATGATTTGATACT at -66 (score 3.9); CATTCCATCCAGTGGAACT at -44 (score 4.9)
  leuC (jk1221): 3-isopropylmalate dehydratase large, subunit (EC 4.2.1.33)
  leuD (jk1220): 3-isopropylmalate dehydratase, small subunit (EC 4.2.1.33)
Operon ilvC
  Site: AATCTCACCAAATGAAATA at -62 (score 5)
  ilvC (jk1298): Ketol-acid reductoisomerase (EC 1.1.1.86)
Operon ltbR
  Sites: AGTTCCACTGGATGGAATG at -33 (score 4.9); AGTATCAAATCATGGGACA at -11 (score 3.9)
  ltbR (jk1222): Leucine and tryptophan biosynthesis transcriptional regulator LtbR, IclR family
Operon leuB
  Site: GAGTTCATACAGTGAAACT at -11 (score 4.4)
  leuB (jk1288): 3-isopropylmalate dehydrogenase (EC 1.1.1.85)
